MNXR188623: Propanoyl-CoA:phosphate propanoyltransferase, chloroplast

Reaction: propanoyl-CoA (MNXM1364266) + phosphate (MNXM9) = propanoyl phosphate (MNXM1499) + CoA (MNXM727276)
Mass and charge balanced.
Compounds:
- propanoyl-CoA (MNXM1364266; chebi:57392), C24H36N7O17P3S, charge -4, SMILES CCC(=O)SCCNC(=O)CCNC(=O)[C@H](O)C(C)(C)COP(=O)([O-])OP(=O)([O-])OC[C@H]1O[C@@H](N2C=NC3=C2N=CN=C3N)[C@H](O)[C@@H]1OP(=O)([O-])[O-]
- phosphate (MNXM9; chebi:43474), HO4P, charge -2, SMILES [H]OP(=O)([O-])[O-]
- propanoyl phosphate (MNXM1499; chebi:58933), C3H5O5P, charge -2, SMILES CCC(=O)OP(=O)([O-])[O-]
- CoA (MNXM727276; chebi:57287), C21H32N7O16P3S, charge -4, SMILES CC(C)(COP(=O)([O-])OP(=O)([O-])OC[C@H]1O[C@@H](N2C=NC3=C2N=CN=C3N)[C@H](O)[C@@H]1OP(=O)([O-])[O-])[C@@H](O)C(=O)NCCC(=O)NCCS
EC numbers: 2.3.1.-; 2.3.1.222 (phosphate propanoyltransferase); 2.3.1.8 (phosphate acetyltransferase)

The same reaction in each source database:
- BiGG PCPPTh (Propanoyl-CoA:phosphate propanoyltransferase, chloroplast): Phosphate + Propanoyl-CoA = Coenzyme A + Propanoyl phosphate
- BiGG PCPPTm (Propanoyl-CoA:phosphate propanoyltransferase, mitochondria): Phosphate + Propanoyl-CoA = Coenzyme A + Propanoyl phosphate
- BiGG PTA2 (Phosphate acetyltransferase): Coenzyme A + Propanoyl phosphate = Phosphate + Propanoyl-CoA
- KEGG R00921 (propanoyl-CoA:phosphate propanoyltransferase): Propanoyl-CoA + Orthophosphate <=> Propanoyl phosphate + CoA
- MetaCyc PTAALT-RXN: propanoyl-CoA + phosphate <=> propanoyl phosphate + coenzyme A
- Rhea 28046: propanoyl-CoA + phosphate = propanoyl phosphate + CoA
- ModelSEED rxn00670 (propanoyl-CoA:phosphate propanoyltransferase; Phosphate acetyltransferase; R00921): Phosphate + Propionyl-CoA = CoA + Propionyl phosphate
- ModelSEED rxn28106 (PTAALT-RXN.d; Phosphate acetyltransferase; propanoyl-CoA:phosphate propanoyltransferase): Phosphate + Propionyl-CoA = CoA + Propionyl phosphate
- ModelSEED rxn28107 (PTAALT-RXN.m; Phosphate acetyltransferase; propanoyl-CoA:phosphate propanoyltransferase): Phosphate + Propionyl-CoA = CoA + Propionyl phosphate
- VMH PTA2: hydrogenphosphate + Propanoyl-CoA => Coenzyme A + Propanoyl phosphate
